SDC4 (syndecan 4)
Homo sapiens, PhosphoSitePlus regulatory sites

Protein type: Cell adhesion; Membrane protein, integral; Motility/polarity/chemotaxis
UniProt: P31431

Modified sites with a known effect (2):
- S179 phosphorylation: MKKKDEGsYDLGKKP | domain Syndecan | function: protein stabilization; molecular association, regulation; protein processing; intracellular localization; activity, inhibited; phosphorylation | process: cell cycle regulation; cytoskeletal reorganization; cell adhesion, altered; signaling pathway regulation | protein binding: TIAM1 (induced); PKCA (disrupted); syndecan-4 (disrupted); PPP3CA (disrupted); Calmodulin (disrupted) | other binding: Other (disrupted) | note: Stability of the Rac1-RhoGDI1 complex was increased;  binding to lipid increases PKCalpha activation; induces phosphorylation of NFAT, inhibits activity of calcineurin A and NFAT ; S179A mutant abrogates protein shedding ; other = PIP2 binding; decreases PtdIns(4,5)P2 lipid binding | PMID 12377772; 20229236; 22164265; 29121646; 9748216
- Y180 phosphorylation: KKKDEGSyDLGKKPI | domain Syndecan | function: molecular association, regulation; intracellular localization; receptor recycling, altered | process: endocytosis, induced; cell motility, induced | protein binding: syntenin (induced) | PMID 23453597; 29109268
